MNXR116034: lysine carboxypeptidase

Reaction: a protein with a basic C-terminal amino-acid + H2O = a basic amino acid + C-terminal proteinogenic amino-acid residue
Not balanced or not checked.
Compounds:
- a protein with a basic C-terminal amino-acid (MNXM114628; metacycM:Proteins-Basic-C-terminal-Amino-Acids), C4H4N2O3*3, charge -1, SMILES [*]N[C@@H]([*])C(=O)N[C@@H]([*])C(=O)[O-]
- H2O (WATER; mnx:WATER), H2O, charge 0, SMILES [H]O[H]
- a basic amino acid (MNXM5634; metacycM:Basic-Amino-Acids), C2H4NO2*, charge 0, SMILES [*][C@H]([NH3+])C(=O)[O-]
- C-terminal proteinogenic amino-acid residue (MNXM729060; chebi:90782), C2H2NO2*2, charge -1, SMILES [*]N[C@@H]([*])C(=O)[O-]
EC numbers: 3.4.17.3 (lysine carboxypeptidase)

The same reaction in each source database:
- MetaCyc LYSINEARGININE-CARBOXYPEPTIDASE-RXN: a protein with a basic C-terminal amino-acid + H2O => a peptide + a basic amino acid
